DUMP biosynthesis in Shewanella sp. (strain MR-7)

Class: Pyrimidine metabolism

Sub-pathway: dUMP from dCTP (dUTP route)
Step 1 of 2: dCTP deaminase, gene dcd (Shewmr7_1733), UniProt Q0HVX9, EC 3.5.4.13
  dCTP + H2O + H(+) = dUTP + NH4(+) [RHEA:22680]
  Evidence for the pathway: by sequence model
Step 2 of 2: Deoxyuridine 5'-triphosphate nucleotidohydrolase, gene dut (Shewmr7_0357), UniProt Q0HZU5, EC 3.6.1.23
  dUTP + H2O = dUMP + diphosphate + H(+) [RHEA:10248]
  Cofactors: Mg(2+)
  Evidence for the pathway: by sequence model
